Reaction catalysed:
- [E2 ubiquitin-conjugating enzyme]-S-ubiquitinyl-L-cysteine + [acceptor protein]-L-lysine = [E2 ubiquitin-conjugating enzyme]-L-cysteine + [acceptor protein]-N(6)-ubiquitinyl-L-lysine
Cofactors recorded on its proteins: Zn(2+) (20)
Pathways recorded on its proteins:
- Protein modification; protein ubiquitination (68)

Swiss-Prot proteins (76 in 18 organisms):
- Arabidopsis thaliana (Mouse-ear cress): ARI10 (Q9SKC4), ARI11 (Q9SKC2), ARI12 (Q84RQ9), ARI13 (Q9FFN9), ARI14 (Q9FFP1), ARI15 (Q84RQ8), ARI16 (Q9C5A4), ARI1 (Q949V6), ARI2 (Q84RR2), ARI3 (Q9LVX0), ARI4 (Q9LVW9), ARI5 (Q8L829), ARI6 (P0C8K8), ARI7 (Q84RR0), ARI8 (Q8W468), ARI9 (Q9SKC3), RSL1 (F4ITM1)
- Bos taurus (Bovine): ARIH1 (A2VEA3), RNF144B (A5PK27)
- Caenorhabditis elegans: ari-1.1 (O01965), ari-2 (Q22431)
- Danio rerio (Zebrafish) (Brachydanio rerio): ankib1 (Q1L8G6), arih1l (Q6NW85), arih1 (Q6PFJ9), rbck1 (A9JTG5), rnf144aa (Q5RFV4), rnf144ab (Q6DH94), rnf19b (Q1L8L6), rnf14 (F1RB95)
- Dicentrarchus labrax (European seabass) (Morone labrax): rbck1 (E6ZIJ1)
- Dictyostelium discoideum (Social amoeba): rbrA (Q6T486), DDB_G0292642 (Q54CX4)
- Drosophila melanogaster (Fruit fly): ari-1 (Q94981), ari-2 (O76924), LUBEL (Q8IPJ3), park (Q7KTX7)
- Homo sapiens (Human): ANKIB1 (Q9P2G1), ARIH1 (Q9Y4X5), ARIH2 (O95376), RBCK1 (Q9BYM8), PRKN (O60260), RNF144A (P50876), RNF144B (Q7Z419), RNF19A (Q9NV58), RNF19B (Q6ZMZ0), RNF217 (Q8TC41), RNF14 (Q9UBS8), RNF31 (Q96EP0)
- Mus musculus (Mouse): Ankib1 (Q6ZPS6), Arih1 (Q9Z1K5), Arih2 (Q9Z1K6), Rbck1 (Q9WUB0), Prkn (Q9WVS6), Rnf144a (Q925F3), Rnf144b (Q8BKD6), Rnf19a (P50636), Rnf19b (A2A7Q9), Rnf217 (D3YYI7), Rnf14 (Q9JI90), Rnf31 (Q924T7)
- Oryza sativa subsp. indica (Rice): RING454 (A2XJR0)
- Oryza sativa subsp. japonica (Rice): RING454 (Q75LV6), RING455 (Q10GJ1)
- Pediculus humanus subsp. corporis (Body louse): park (E0VIU9)
- Rattus norvegicus (Rat): Rbck1 (Q62921), Prkn (Q9JK66)
- Saccharomyces cerevisiae (strain ATCC 204508 / S288c) (Baker's yeast): HEL1 (P36113), ITT1 (Q04638)
- Schizosaccharomyces pombe (strain 972 / ATCC 24843) (Fission yeast): dbl4 (Q9P3U4), itt1 (Q9US46)
- Sus scrofa (Pig): RNF19A (Q2VJ60)
- Xenopus laevis (African clawed frog): arih1 (Q32NS4), rnf19b (Q08B84), rnf217 (Q4KLT0)
- Xenopus tropicalis (Western clawed frog) (Silurana tropicalis): arih1 (B1H1E4), rnf144a (A4IIY1)

This is EC 2.3.2.31, RBR-type E3 ubiquitin transferase.
Class: Transferases (EC 2.-.-.-) > Acyltransferases (EC 2.3.-.-) > Aminoacyltransferases (EC 2.3.2.-)
Comments:
- RBR-type E3 ubiquitin transferases have two RING fingers separated by an internal motif (IBR, for In Between RING).
- The enzyme interacts with the CRL (Cullin-RING ubiquitin Ligase) complexes formed by certain RING-type E3 ubiquitin transferase (see EC 2.3.2.27), which include a neddylated cullin scaffold protein and a substrate recognition module.
- The RING1 domain binds an EC 2.3.2.23, and transfers the ubiquitin that is bound to it to an internal cysteine residue in the RING2 domain, followed by the transfer of the ubiquitin from RING2 to the substrate.
- Once the substrate has been ubiquitinated by the RBR-type ligase, it can be ubiqutylated further using ubiquitin carried directly on E2 enzymes, in a reaction catalyzed by EC 2.3.2.27.
- Activity of the RBR-type enzyme is dependent on neddylation of the cullin protein in the CRL complex. cf. EC 2.3.2.26, EC 2.3.2.27, and EC 2.3.2.32.
